Reaction: formononetin (MNXM1232) + a reduced flavin (MNXM728238) + O2 (MNXM735438) = 2'-hydroxyformononetin (MNXM1795) + an oxidized flavin (MNXM729100) + H2O (WATER)
Not balanced or not checked.

The same reaction in each source database:
- MetaCyc: formononetin + a reduced [NADPH-hemoprotein reductase] + dioxygen => 2-hydroxyformononetin + an oxidized [NADPH-hemoprotein reductase] + H2O

Names: 4'-methoxyisoflavone 2'-hydroxylase
EC numbers: 1.14.14.89 (4'-methoxyisoflavone 2'-hydroxylase)
Source identifiers: MetaCyc ISOFLAVONE-2-HYDROXYLASE-RXN
MetaNetX MNXR149628
